Phase 1 - inactivation of fast Na+ channels

Organism: Homo sapiens
Source: Reactome R-HSA-5576894; GO: cardiac conduction (GO:0061337)

Part of: Cardiac conduction

Phase 1 of the cardiac action potential is the inactivation of the fast Na+ channels. The transient net outward current causing the small downward deflection (the "notch" of the action potetial) is due to the movement of K+ and Cl- ions. In pacemaker cells, this phase is due to rapid K+ efflux and closure of L-type Ca2+ channels (Park & Fishman 2011, Grant 2009).
Evidence (PubMed): 21357845, 19808464

Steps:

Step 1. KCND tetramer:KCNIP tetramer transport K+ from cytosol to extracellular region
In phase 1 of the action potential, the fast Na+ channels are inactivated. This happens by net outward currents Ito1 and Ito2 caused by efflux of K+ and Cl- ions respectively. Potassium voltage-gated channel subfamily D members 1, 2 and 3 (KCND1, 2 and 3) are pore-forming (alpha) subunits of voltage-gated, rapidly inactivating A-type K+ channels (Isbrandt et al. 2000) that produce the Ito1 current. They may also contribute to the ISa current in neurons. KCND1 is functional as either a homo- or hetero-tetramer with KCND2 and/or KCND3. KCNDs associate with the regulatory subunits KCNIP1-4 (Scannevin et al. 2004, Pioletti et al. 2006). KCNIPs form homodimers and/or homotetramers (Lin et al. 2004). KCNIPs and KCNDs together modulate the density, inactivation kinetics and rate of recovery from inactivation of KCNDs (An et al. 2000, Nakamura et al. 2001, Shibata et al. 2003, Wang et al. 2007).
Reaction: K+ [cytosol] → K+ [extracellular region]
Enzyme or catalyst: KCND tetramer:KCNIP tetramer [plasma membrane], A-type (transient outward) potassium channel activity (active unit: KCND tetramer)
Where:
  KCND tetramer:KCNIP tetramer = complex of KCNIP tetramer, KCND tetramer
  KCNIP tetramer = complex of 4 KCNIP1-4
  KCNIP1-4 = any of KCNIP1, KCNIP2, KCNIP3, KCNIP4
  KCND tetramer = complex of 4 KCND1,2,3
  KCND1,2,3 = any of KCND1, KCND2, KCND3
Evidence (PubMed): 10676964, 14980207, 15358149, 17057713, 17187064, 10729221, 12829703, 11423117

Members (7): KCND1, KCND2, KCND3, KCNIP1, KCNIP2, KCNIP3, KCNIP4